prmt6 (ZFIN:ZDB-GENE-040914-7)
GO-CAM causal activity model. Organism: Danio rerio.

Annotated activities:
- prmt6 has S-adenosylmethionine-dependent methyltransferase activity [sequence similarity: PMID 15475159]
- prmt6 has histone H3R2 methyltransferase activity [mutant phenotype: PMID 26487724]
- prmt6 acts causally upstream of or within glial cell development [mutant phenotype: PMID 30924555]
- prmt6 acts causally upstream of or within negative regulation of gene expression [mutant phenotype: PMID 26487724]
- prmt6 acts causally upstream of or within retina development in camera-type eye [mutant phenotype: PMID 30924555]
Other statements:
- prmt6 (located in chromatin) [direct assay, mutant phenotype: PMID 26487724]